MNXR180445: Lumped Leucine Synthesis

Reaction: NADH (MNXM10) + L-leucine (MNXM1106761) + 2-oxoglutarate (MNXM1368744) + CO2 (MNXM13) = (2S)-2-isopropylmalate (MNXM730929) + L-glutamate (MNXM741173) + NAD(+) (MNXM8)
Mass and charge balanced.
Compounds:
- NADH (MNXM10; chebi:57945), C21H27N7O14P2, charge -2, SMILES NC(=O)C1=CN([C@@H]2O[C@H](COP(=O)([O-])OP(=O)([O-])OC[C@H]3O[C@@H](N4C=NC5=C4N=CN=C5N)[C@H](O)[C@@H]3O)[C@@H](O)[C@H]2O)C=CC1
- L-leucine (MNXM1106761; chebi:57427), C6H13NO2, charge 0, SMILES CC(C)C[C@H]([NH3+])C(=O)[O-]
- 2-oxoglutarate (MNXM1368744; chebi:16810), C5H4O5, charge -2, SMILES O=C([O-])CCC(=O)C(=O)[O-]
- CO2 (MNXM13; chebi:16526), CO2, charge 0, SMILES O=C=O
- (2S)-2-isopropylmalate (MNXM730929; chebi:1178), C7H10O5, charge -2, SMILES CC(C)[C@@](O)(CC(=O)[O-])C(=O)[O-]
- L-glutamate (MNXM741173; chebi:29985), C5H8NO4, charge -1, SMILES [NH3+][C@@H](CCC(=O)[O-])C(=O)[O-]
- NAD(+) (MNXM8; chebi:57540), C21H26N7O14P2, charge -1, SMILES NC(=O)C1=CC=C[N+]([C@@H]2O[C@H](COP(=O)([O-])OP(=O)([O-])OC[C@H]3O[C@@H](N4C=NC5=C4N=CN=C5N)[C@H](O)[C@@H]3O)[C@@H](O)[C@H]2O)=C1
EC numbers: 1.1.1.85 (3-isopropylmalate dehydrogenase); 2.6.1.42 (branched-chain-amino-acid transaminase); 4.2.1.33 (3-isopropylmalate dehydratase)

The same reaction in each source database:
- ModelSEED rxn33936 (Lumped Leucine Synthesis; JM_Cre_242): NAD + L-Glutamate + 2-Isopropylmalate = NADH + CO2 + 2-Oxoglutarate + Leucine
